Shikimate kinase (gene AROK, UniProt Q4L6N8, HMDBP12974); also called SK

Organism: Staphylococcus haemolyticus JCSC1435
EC: 2.7.1.71
Specific function: Catalyzes the specific phosphorylation of the 3-hydroxyl group of shikimic acid using ATP as a cosubstrate.
Domains: SKI (PF01202)

Associated metabolites:
D-Erythrose

Pathways:
Biosynthesis of amino acids (map01230); Biosynthesis of secondary metabolites (map01110); chorismate biosynthesis; Phenylalanine, tyrosine and tryptophan biosynthesis (map00400)

Gene Ontology:
Biological process: cellular amino acid biosynthetic process; aromatic amino acid family biosynthetic process; chorismate biosynthetic process
Cellular component: cytoplasm
Molecular function: magnesium ion binding; ATP binding; shikimate kinase activity

References:
PMID 16237012